Pathway: L-lysine biosynthesis via DAP pathway
Organism: Leptothrix cholodnii (strain ATCC 51168 / LMG 8142 / SP-6) (Leptothrix discophora (strain SP-6))

Class: Amino-acid biosynthesis

Sub-pathway: (S)-tetrahydrodipicolinate from L-aspartate
Step 3 of 4: 4-hydroxy-tetrahydrodipicolinate synthase, gene dapA (Lcho_2640), UniProt B1Y7F0, EC 4.3.3.7
  L-aspartate 4-semialdehyde + pyruvate = (2S,4S)-4-hydroxy-2,3,4,5-tetrahydrodipicolinate + H2O + H(+) [RHEA:34171]
  Location: Cytoplasm
  Function: Catalyzes the condensation of (S)-aspartate-beta-semialdehyde [(S)-ASA] and pyruvate to 4-hydroxy-tetrahydrodipicolinate (HTPA).
  Evidence for the pathway: by sequence model

Sub-pathway: LL-2,6-diaminopimelate from (S)-tetrahydrodipicolinate (succinylase route)
Step 1 of 3: 2,3,4,5-tetrahydropyridine-2,6-dicarboxylate N-succinyltransferase, gene dapD (Lcho_2516), UniProt B1Y6E5, EC 2.3.1.117
  (S)-2,3,4,5-tetrahydrodipicolinate + succinyl-CoA + H2O = (S)-2-succinylamino-6-oxoheptanedioate + CoA [RHEA:17325]
  Location: Cytoplasm
  Evidence for the pathway: by sequence model
Step 3 of 3: Succinyl-diaminopimelate desuccinylase, gene dapE (Lcho_2518), UniProt B1Y6E7, EC 3.5.1.18
  N-succinyl-(2S,6S)-2,6-diaminopimelate + H2O = (2S,6S)-2,6-diaminopimelate + succinate [RHEA:22608]
  Cofactors: Zn(2+), Co(2+)
  Function: Catalyzes the hydrolysis of N-succinyl-L,L-diaminopimelic acid (SDAP), forming succinate and LL-2,6-diaminopimelate (DAP), an intermediate involved in the bacterial biosynthesis of lysine and meso-diaminopimelic acid, an essential component of bacterial cell walls.
  Evidence for the pathway: by sequence model

Sub-pathway: DL-2,6-diaminopimelate from LL-2,6-diaminopimelate
Step 1 of 1: Diaminopimelate epimerase, gene dapF (Lcho_0129), UniProt B1Y6S6, EC 5.1.1.7
  (2S,6S)-2,6-diaminopimelate = meso-2,6-diaminopimelate [RHEA:15393]
  Location: Cytoplasm
  Evidence for the pathway: by sequence model
